Pathway figure: The significance of SIRT1 in Alzheimer’s disease
Paper: Sirtuins and Their Roles in Brain Aging and Neurodegenerative Disorders. Henryk Jęśko, et al. Neurochem Res. 2017;42(3):876-890. PMC5357501, F4
Possible Homo sapiens genes, matched automatically to the figure's text: SIRT1, RARB, BACE1, ADAM10, APP

Caption: The significance of SIRT1 in Alzheimer’s disease. SIRT1 modulates multiple pathways that adjust the metabolism of Aβ to keep its levels within physiological limits. The sequence of events occurring in AD reduces SIRT1-dependent effects: tau deacetylation, inhibition of the NF-κB pathway, and the α-cleavage of APP, leading to elevaed Aβ and to intensified pro-inflammatory signaling
